Isopentenyl diphosphate biosynthesis via DXP pathway in Rhodopseudomonas palustris (strain BisA53)

Class: Isoprenoid biosynthesis

Sub-pathway: isopentenyl diphosphate from 1-deoxy-D-xylulose 5-phosphate
Step 1 of 6: 1-deoxy-D-xylulose 5-phosphate reductoisomerase, gene dxr (RPE_2559), UniProt Q07NI7, EC 1.1.1.267
  1-deoxy-D-xylulose 5-phosphate + NADPH + H(+) => 2-C-methyl-D-erythritol 4-phosphate + NADP(+) [RHEA:13717]
  Cofactors: Mg(2+), Mn(2+)
  Evidence for the pathway: by sequence model
Step 2 of 6: Bifunctional enzyme IspD/IspF, gene ispDF (RPE_2755), UniProt Q07MZ2, EC 2.7.7.60, 4.6.1.12
  2-C-methyl-D-erythritol 4-phosphate + CTP + H(+) = 4-CDP-2-C-methyl-D-erythritol + diphosphate [RHEA:13429]
  4-CDP-2-C-methyl-D-erythritol 2-phosphate = 2-C-methyl-D-erythritol 2,4-cyclic diphosphate + CMP [RHEA:23864]
  Cofactors: a divalent metal cation
  Evidence for the pathway: by sequence model
Step 3 of 6: 4-diphosphocytidyl-2-C-methyl-D-erythritol kinase, gene ispE (RPE_4419), UniProt Q07I91, EC 2.7.1.148
  4-CDP-2-C-methyl-D-erythritol + ATP = 4-CDP-2-C-methyl-D-erythritol 2-phosphate + ADP + H(+) [RHEA:18437]
  Function: Catalyzes the phosphorylation of the position 2 hydroxy group of 4-diphosphocytidyl-2C-methyl-D-erythritol.
  Evidence for the pathway: by sequence model
Step 4 of 6: Bifunctional enzyme IspD/IspF, gene ispDF (RPE_2755), UniProt Q07MZ2, EC 2.7.7.60, 4.6.1.12
  2-C-methyl-D-erythritol 4-phosphate + CTP + H(+) = 4-CDP-2-C-methyl-D-erythritol + diphosphate [RHEA:13429]
  4-CDP-2-C-methyl-D-erythritol 2-phosphate = 2-C-methyl-D-erythritol 2,4-cyclic diphosphate + CMP [RHEA:23864]
  Cofactors: a divalent metal cation
  Evidence for the pathway: by sequence model
Step 5 of 6: 4-hydroxy-3-methylbut-2-en-1-yl diphosphate synthase (flavodoxin), gene ispG (RPE_0183), UniProt Q07V91, EC 1.17.7.3
  (2E)-4-hydroxy-3-methylbut-2-enyl diphosphate + oxidized [flavodoxin] + H2O + 2 H(+) = 2-C-methyl-D-erythritol 2,4-cyclic diphosphate + reduced [flavodoxin] [RHEA:43604]
  Cofactors: [4Fe-4S] cluster
  Evidence for the pathway: by sequence model
